Carbohydrate Metabolism:Amino sugar and nucleotide sugar metabolism in an organism that the file does not name
Subsystem of OptFlux repository model iCY1106, a genome-scale metabolic model of an organism that the file does not name. It holds 19 reactions and 45 genes.

1. Chitinase (MAL0109), EC 3.2.1.14
   H2O + chitin → N-Acetyl-D-glucosamine  (extracellular)
   Genes: (MA-210-120) or (MA-213-300) or (MA-213-320) or (MA-213-326)

2. Chitinase (MAL0110), EC 3.2.1.14
   H2O + chitin → n-acetyl-d-glucosamine  (mitochondrion)
   Genes: MA-297-348

3. Chitinase (MAL0112), EC 3.2.1.14
   H2O + 2 chitin → chitobiose  (extracellular)
   Genes: (MA-210-120) or (MA-213-300) or (MA-213-320) or (MA-213-326)

4. beta-N-acetylhexosaminidase (MAL0115), EC 3.2.1.52
   H2O + chitobiose → 2 N-Acetyl-D-glucosamine  (extracellular)
   Genes: MA-101-573

5. Chitinase (MAL0113), EC 3.2.1.14
   H2O + 2 chitin → chitobiose  (mitochondrion)
   Genes: MA-297-348

6. chitin deacetylase (MAL0118), EC 3.5.1.41
   H2O + chitin → H+ + chitosan + acetate  (extracellular)
   Genes: (MA-120-391) or (MA-120-310) or (MA-213-417) or (MA-213-495) or (MA-326-75) or (MA-268-127) or (MA-072-160)

7. chitin deacetylase (MAL0119), EC 3.5.1.41
   H2O + chitin → acetate + H+ + chitosan  (mitochondrion)
   Genes: MA-189-468

8. Phosphoacetylglucosamine mutase (MAL0120), EC 5.4.2.3
   n-acetyl-d-glucosamine 1-phosphate ⇌ N-Acetyl-D-glucosamine 6-phosphate  (cytoplasm)
   Genes: MA-120-141

9. N-acetylglucosamine-6-phosphate deacetylase (MAL0123), EC 3.5.1.25
   H2O + N-Acetyl-D-glucosamine 6-phosphate → acetate + d-glucosamine 6-phosphate  (cytoplasm)
   Genes: MA-153-464

10. Glucosamine 6-phosphate N-acetyltransferase (MAL0124), EC 2.3.1.4
   d-glucosamine 6-phosphate + acetyl coenzyme a → H+ + CoA + N-Acetyl-D-glucosamine 6-phosphate  (cytoplasm)
   Genes: (MA-090-144) or (MA-090-320)

11. Glucosamine-6-phosphate deaminase (MAL0125), EC 3.5.99.6
   H2O + d-glucosamine 6-phosphate → beta-d-fructose 6-phosphate + ammonia  (cytoplasm)
   Genes: (MA-073-528) or (MA-210-117)

12. Glutamine-fructose-6-phosphate transaminase (isomerizing) (MAL0126), EC 2.6.1.16
   beta-d-fructose 6-phosphate + l-glutamine → d-glucosamine 6-phosphate + l-glutamate  (cytoplasm)
   Genes: (MA-120-247) or (MA-153-186)

13. UDP-N-acetylglucosamine diphosphorylase (MAL0121), EC 2.7.7.23
   H+ + uridine 5'-triphosphate + n-acetyl-d-glucosamine 1-phosphate ⇌ diphosphate + udp-n-acetyl-d-glucosamine  (cytoplasm)
   Genes: (MA-072-219) or (MA-270-172) or (MA-297-38)

14. chitin synthase (MAL0122), EC 2.4.1.16
   H+ + udp-n-acetyl-d-glucosamine → UDP C9H11N2O12P2 + chitin  (cytoplasm)
   Genes: (MA-067-125) or (MA-073-328) or (MA-090-108) or (MA-101-92) or (MA-112-142) or (MA-120-275) or (MA-139-383) or (MA-153-438) or (MA-153-593) or (MA-182-196) or (MA-184-369)

15. Chitinase (MAL0111), EC 3.2.1.14
   H2O + chitin → n-acetyl-d-glucosamine  (cytoplasm)
   Genes: (MA-090-417) or (MA-297-348) or (MA-073-693) or (MA-101-433)

16. Chitinase (MAL0114), EC 3.2.1.14
   H2O + 2 chitin → chitobiose  (cytoplasm)
   Genes: (MA-090-417) or (MA-297-348) or (MA-073-693) or (MA-101-433)

17. beta-N-acetylhexosaminidase (MAL0116), EC 3.2.1.52
   H2O + chitobiose → 2 n-acetyl-d-glucosamine  (cytoplasm)
   Genes: (MA-101-573) or (MA-184-197) or (MA-139-140) or (MA-297-485)

18. chitin deacetylase (MAL0117), EC 3.5.1.41
   H2O + chitin → H+ + acetate + chitosan  (cytoplasm)
   Genes: (MA-072-160) or (MA-073-300) or (MA-120-310)

19. GDPmannose 4,6-dehydratase(gmd) (MAL0127), EC 4.2.1.47
   gdp-mannose → H2O + GDP-4-dehydro-6-deoxy-D-mannose  (cytoplasm)
   Genes: (MA-101-158) or (MA-297-204)

Genes: MA-210-120, MA-213-300, MA-213-320, MA-213-326, MA-297-348, MA-090-417, MA-073-693, MA-101-433, MA-101-573, MA-184-197, MA-139-140, MA-297-485, MA-072-160, MA-073-300, MA-120-310, MA-120-391, MA-213-417, MA-213-495, MA-326-75, MA-268-127, MA-189-468, MA-120-141, MA-072-219, MA-270-172, MA-297-38, MA-067-125, MA-073-328, MA-090-108, MA-101-92, MA-112-142, MA-120-275, MA-139-383, MA-153-438, MA-153-593, MA-182-196, MA-184-369, MA-153-464, MA-090-144, MA-090-320, MA-073-528, MA-210-117, MA-120-247, MA-153-186, MA-101-158, MA-297-204